EC 3.4.22.53: calpain-2 (BRENDA) (part 3 of 4)
Reaction: broad endopeptidase specificity
Localisation in Mus musculus: plasma membrane (m-calpain localizes to phosphoinositide lipids in membranes in contact with the extracellular matrix. m-Calpain accumulates towards the rear membrane of a moving cell in an epidermal growth factor-dependent manner. Its activation is absent from forming lamellipodia) [Shao 2006]; cytoplasm (from ES cells and the 8-cell stage to late neurulation stages, CAPN2 is expressed in the cytoplasm and nuclear compartments) [Raynaud 2008]; nucleus (from ES cells and the 8-cell stage to late neurulation stages, CAPN2 is expressed in the cytoplasm and nuclear compartments, with a clear co-localisation with chromatin. Nuclear localization was associated either with active cell mitosis in embryonic stem cells and early developmental stages or with precursor cells later during organogenesis) [Raynaud 2008]; cell membrane [Grossi 2008]; nucleus [Magnaghi-Jaulin 2010]; membrane [Silver 2010]; plasma membrane [Silver 2010]
Source tissue in Mus musculus: fibroblast (NR6 cell) [Glading 2000]; NR-6 cell (fibroblast) [Glading 2000]; duodenal mucosa (nCL-2 is localized strictly to the surface cells in the gastric epithelium and the mucus-secreting goblet cells in the duodenum) [Hata 2006]; goblet cell (nCL-2 is localized strictly to the surface cells in the gastric epithelium and the mucus-secreting goblet cells in the duodenum) [Hata 2006]; lens [Azuma 2003]; fibroblast [Franco 2004]; eye (calpain 2 is first expressed late in embryonic development and localizes to the lens epithelium and transition zone) [Reed 2003]; NR-6 cell (m-calpain localizes to phosphoinositide lipids in membranes in contact with the extracellular matrix. m-Calpain accumulates towards the rear membrane of a moving cell in an epidermal growth factor-dependent manner. Its activation is absent from forming lamellipodia) [Shao 2006]; chondrocyte [Raynaud 2008]; embryo (analysis from E8.5 to 14.5 stages indicates high levels of capn2 expression in the nervous system, heart and mesodermal tissues. Up-regulation is maintained during later developmental stages in proliferating cells and in precursor cells involved in muscle (myoblasts) or bone formation (chondrocytes). At later developmental stages, elevated mRNA levels coincide with CAPN2 nuclear localization in these cell types, while differentiated cells maintain cytoplasmic expression) [Raynaud 2008]; C2C12 cell [Honda 2008, Grossi 2008]; aorta (relatively high m-calpain expression levels in the inferior arch) [Miyazaki 2010]; vascular endothelial cell [Miyazaki 2010]; 661W cell [Arroba 2009]; erythroleukemia cell [Lin 2009]; IEC-6 cell [Silver 2010]; AC2M2 cell [Ho 2012]; breast cancer cell [Ho 2012]; mammary carcinoma cell [Ho 2012]; neural stem cell [Santos 2012]; parotid gland (the large catalytic subunits of calpains 2 and the small regulatory subunit common to calpains 1 and 2 are weakly expressed in the parotid gland, sublingual gland, and submandibular gland at similar levels in males and females) [Kumchantuek 2016]; sublingual gland (the large catalytic subunits of calpains 2 and the small regulatory subunit common to calpains 1 and 2 are weakly expressed in the parotid gland, sublingual gland, and submandibular gland at similar levels in males and females) [Kumchantuek 2016]; submandibular gland (the large catalytic subunits of calpains 2 and the small regulatory subunit common to calpains 1 and 2 are weakly expressed in the parotid gland, sublingual gland, and submandibular gland at similar levels in males and females) [Kumchantuek 2016]
Source tissue in Mus musculus: retinal ganglion cell [Wang 2016]; brain (isoform-specific hyperactivation of calpain-2, but not calpain-1 occurs at the synapse early in the pathogenesis of Alzheimer's disease potentially contributing to the deregulation of synaptic signaling in Alzheimer's disease) [Ahmad 2018]
Subunits in Mus musculus: heterodimer [Honda 2008]; x * 80000, SDS-PAGE [Silver 2010, Ho 2012, Santos 2012]
Molecular weight in Mus musculus: 58000 Da (active form, SDS-PAGE) [Arroba 2009]; 80000 Da (catalytic subunit, SDS-PAGE) [Arroba 2009]; 80000 Da (x * 80000, SDS-PAGE) [Silver 2010, Ho 2012, Santos 2012]
Temperature optimum in Mus musculus: 37 20 min, with or without magnetic bead stimulation [Grossi 2008]
Cloning in Mus musculus: expression of mutated calpain 2 C105A is driven in lens by coupling the mutated gene to the betaB1-crystallin promoter [Azuma 2003]
Application in Mus musculus: medicine (calpain 2 represents a potential therapeutic target in breast cancer) [Ho 2012]; medicine (a selective calpain-2 inhibitor could prevent acute glaucoma-induced retinal ganglion cell death and blindness) [Wang 2016]
Names used in Mus musculus: nCL-2 [Hata 2006]; calpain 2 [Azuma 2003, Franco 2004, Reed 2003, Nakada 2010, Magnaghi-Jaulin 2010, Arroba 2009, Silver 2010, Ho 2012, Santos 2012]; m-calpain [Shao 2006, Honda 2008, Grossi 2008, Miyazaki 2010, Arroba 2009, Lin 2009, Ho 2012]; CAPN2 (catalytic subunit of m-calpain) [Dutt 2006]; CAPN2 [Raynaud 2008, Honda 2008, Nakada 2010, Magnaghi-Jaulin 2010, Ho 2012, Santos 2012]; calpain-2 [Honda 2008]

Protein in Bos taurus: studied in [Azarian 1993, Camou 2007a, Samanta 2007, Camou 2007b, Mellgren 2007, Lemke 2010, Samanta 2010a, Samanta 2010b, Juszczuk-Kubiak 2009, Shaikh 2010]
Natural substrates and products in Bos taurus: the enzyme might be involved in light-dependent regulation of disk membrane morphogenesis by proteolysis of myosin II [Azarian 1993]; fetuin A is a potential extracellular regulator of m-calpain at nascent sites of plasma membrane wounding [Mellgren 2007]; IP3R1 + H2O -> ? (in presence of Ca2þ, m-calpain cleaves IP3R1 in the endoplasmic lumen) [Samanta 2010b]; NCX1 + H2O -> ? [Samanta 2010b]
Substrates and products in Bos taurus: alpha-actin + H2O -> ? (slow degradation) [Azarian 1993]; casein + H2O -> ? [Azarian 1993, Samanta 2010b]; no proteolysis of actin [Azarian 1993]; myosin II heavy chain + H2O -> ? (rapid proteolysis) [Azarian 1993]; Na+/Ca2+ exchanger + H2O -> 82000 Da fragment + ? [Samanta 2010a]; SLLVY-7-amido-4-methylcoumarin + H2O -> SLLVY + 7-amino-4-methylcoumarin [Samanta 2010a]; succinyl-Leu-Leu-Val-Tyr-7-amido-4-methylcoumarin + H2O -> succinyl-Leu-Leu-Val-Tyr + 7-amino-4-methylcoumarin [Samanta 2010b]; succinyl-Leu-Met-7-amido-4-methylcoumarin + H2O -> succinyl-Leu-Met + 7-amino-4-methylcoumarin [Samanta 2010b]; succinyl-Leu-Tyr-7-amido-4-methylcoumarin + H2O -> succinyl-Leu-Tyr + 7-amino-4-methylcoumarin [Samanta 2010b]; t-butyloxycarbonyl-Val-Leu-Lys-7-amido-4-methylcoumarin + H2O -> t-butyloxycarbonyl-Val-Leu-Lys + 7-amino-4-methylcoumarin [Samanta 2010b]; Na+/Ca2+ exchanger-1 + H2O -> 82 kDa fragment + ? (calcium-dependent proteolytic cleavage of Na+/Ca2+ exchanger-1 occurs in the caveolae vesicles) [Shaikh 2010]
Metals and ions in Bos taurus: Ca2+ (half maximal activity for retina and brain enzyme is 0.262 mM and 0.311 mM, maximal activity near 1 mM, no activity in presence of 0.03 mM) [Azarian 1993]; Ca2+ (treatment of the endoplasmic reticulum with Ca2+ (5 mM) dissociates m-calpain-calpastatin association leading to the activation of m-calpain) [Samanta 2010a]; Ca2+ (optimum activity at 5 mM Ca2+) [Samanta 2010b]; Ca2+ (dependent on) [Shaikh 2010]
Inhibitors (-) in Bos taurus: calpeptin (50% inhibition of maximal caseinolytic activity at 10 nM and 21 nM for retinal and brain calpain) [Azarian 1993]; Ep-475 (0.001 mM, 49% inhibition of the enzyme from retina, 46% inhibition of the enzyme from brain) [Azarian 1993]; leupeptin (0.001 mM, 67% inhibition of enzyme from retina and brain) [Azarian 1993]; calpastatin [Samanta 2010a]; calpeptin [Samanta 2010a, Shaikh 2010]; EGTA [Samanta 2010a]; MDL28170 [Samanta 2010a, Shaikh 2010]; 110 kDa calpastatin [Samanta 2010b]; 70 kDa calpastatin [Samanta 2010b]; Calmidazolium (calpain-specific inhibitor) [Samanta 2010b]; leupeptin [Samanta 2010b]; calpastatin specific inhibitor [Juszczuk-Kubiak 2009]; 1,2-bis(o-aminophenoxy)ethane-N,N,N',N'-tetraacetic acid tetra(acetoxymethyl) ester [Shaikh 2010]
IC50 in Bos taurus: 0.00000052 mM for 110 kDa calpastatin (in 100 mM imidazole-HCl buffer (pH 7.5),5 mM cysteine and 5 mM CaCl2, at 30°C) [Samanta 2010b]; 0.0000008 mM for 70 kDa calpastatin (in 100 mM imidazole-HCl buffer (pH 7.5),5 mM cysteine and 5 mM CaCl2, at 30°C) [Samanta 2010b]
KM in Bos taurus: 0.459 mM for succinyl-Leu-Leu-Val-Tyr-7-amido-4-methylcoumarin (endoplasmic reticulum lumen m-calpain, in 100 mM imidazole-HCl buffer (pH 7.5), 5 mM L-cysteine, 2.5 mM 2-mercaptoethanol, 5 mM CaCl2, and 4% (v/v) dimethyl sulfoxide, at 30°C) [Samanta 2010b]; 0.461 mM for succinyl-Leu-Leu-Val-Tyr-7-amido-4-methylcoumarin (endoplasmic reticulum membrane m-calpain, in 100 mM imidazole-HCl buffer (pH 7.5), 5 mM L-cysteine, 2.5 mM 2-mercaptoethanol, 5 mM CaCl2, and 4% (v/v) dimethyl sulfoxide, at 30°C) [Samanta 2010b]; 2.1 mM for succinyl-Leu-Tyr-7-amido-4-methylcoumarin (endoplasmic reticulum lumen m-calpain, in 100 mM imidazole-HCl buffer (pH 7.5), 5 mM L-cysteine, 2.5 mM 2-mercaptoethanol, 5 mM CaCl2, and 4% (v/v) dimethyl sulfoxide, at 30°C) [Samanta 2010b]; 2.13 mM for succinyl-Leu-Tyr-7-amido-4-methylcoumarin (endoplasmic reticulum membrane m-calpain, in 100 mM imidazole-HCl buffer (pH 7.5), 5 mM L-cysteine, 2.5 mM 2-mercaptoethanol, 5 mM CaCl2, and 4% (v/v) dimethyl sulfoxide, at 30°C) [Samanta 2010b]; 4.66 mM for succinyl-Leu-Met-7-amido-4-methylcoumarin (endoplasmic reticulum membrane m-calpain, in 100 mM imidazole-HCl buffer (pH 7.5), 5 mM L-cysteine, 2.5 mM 2-mercaptoethanol, 5 mM CaCl2, and 4% (v/v) dimethyl sulfoxide, at 30°C) [Samanta 2010b]; 4.68 mM for succinyl-Leu-Met-7-amido-4-methylcoumarin (endoplasmic reticulum lumen m-calpain, in 100 mM imidazole-HCl buffer (pH 7.5), 5 mM L-cysteine, 2.5 mM 2-mercaptoethanol, 5 mM CaCl2, and 4% (v/v) dimethyl sulfoxide, at 30°C) [Samanta 2010b]; 8.11 mM for t-butyloxycarbonyl-Val-Leu-Lys-7-amido-4-methylcoumarin (endoplasmic reticulum membrane m-calpain, in 100 mM imidazole-HCl buffer (pH 7.5), 5 mM L-cysteine, 2.5 mM 2-mercaptoethanol, 5 mM CaCl2, and 4% (v/v) dimethyl sulfoxide, at 30°C) [Samanta 2010b]; 8.12 mM for t-butyloxycarbonyl-Val-Leu-Lys-7-amido-4-methylcoumarin (endoplasmic reticulum lumen m-calpain, in 100 mM imidazole-HCl buffer (pH 7.5), 5 mM L-cysteine, 2.5 mM 2-mercaptoethanol, 5 mM CaCl2, and 4% (v/v) dimethyl sulfoxide, at 30°C) [Samanta 2010b]
kcat in Bos taurus: 0.062 s-1 for succinyl-Leu-Leu-Val-Tyr-7-amido-4-methylcoumarin (endoplasmic reticulum lumen m-calpain, in 100 mM imidazole-HCl buffer (pH 7.5), 5 mM L-cysteine, 2.5 mM 2-mercaptoethanol, 5 mM CaCl2, and 4% (v/v) dimethyl sulfoxide, at 30°C) [Samanta 2010b]; 0.063 s-1 for succinyl-Leu-Leu-Val-Tyr-7-amido-4-methylcoumarin (endoplasmic reticulum membrane m-calpain, in 100 mM imidazole-HCl buffer (pH 7.5), 5 mM L-cysteine, 2.5 mM 2-mercaptoethanol, 5 mM CaCl2, and 4% (v/v) dimethyl sulfoxide, at 30°C) [Samanta 2010b]; 0.083 s-1 for succinyl-Leu-Tyr-7-amido-4-methylcoumarin (endoplasmic reticulum lumen m-calpain, in 100 mM imidazole-HCl buffer (pH 7.5), 5 mM L-cysteine, 2.5 mM 2-mercaptoethanol, 5 mM CaCl2, and 4% (v/v) dimethyl sulfoxide, at 30°C) [Samanta 2010b]; 0.084 s-1 for succinyl-Leu-Tyr-7-amido-4-methylcoumarin (endoplasmic reticulum membrane m-calpain, in 100 mM imidazole-HCl buffer (pH 7.5), 5 mM L-cysteine, 2.5 mM 2-mercaptoethanol, 5 mM CaCl2, and 4% (v/v) dimethyl sulfoxide, at 30°C) [Samanta 2010b]; 0.186 s-1 for succinyl-Leu-Met-7-amido-4-methylcoumarin (endoplasmic reticulum membrane m-calpain, in 100 mM imidazole-HCl buffer (pH 7.5), 5 mM L-cysteine, 2.5 mM 2-mercaptoethanol, 5 mM CaCl2, and 4% (v/v) dimethyl sulfoxide, at 30°C) [Samanta 2010b]; 0.189 s-1 for succinyl-Leu-Met-7-amido-4-methylcoumarin (endoplasmic reticulum lumen m-calpain, in 100 mM imidazole-HCl buffer (pH 7.5), 5 mM L-cysteine, 2.5 mM 2-mercaptoethanol, 5 mM CaCl2, and 4% (v/v) dimethyl sulfoxide, at 30°C) [Samanta 2010b]; 1.06 s-1 for t-butyloxycarbonyl-Val-Leu-Lys-7-amido-4-methylcoumarin (endoplasmic reticulum membrane m-calpain, in 100 mM imidazole-HCl buffer (pH 7.5), 5 mM L-cysteine, 2.5 mM 2-mercaptoethanol, 5 mM CaCl2, and 4% (v/v) dimethyl sulfoxide, at 30°C) [Samanta 2010b]; 1.08 s-1 for t-butyloxycarbonyl-Val-Leu-Lys-7-amido-4-methylcoumarin (endoplasmic reticulum lumen m-calpain, in 100 mM imidazole-HCl buffer (pH 7.5), 5 mM L-cysteine, 2.5 mM 2-mercaptoethanol, 5 mM CaCl2, and 4% (v/v) dimethyl sulfoxide, at 30°C) [Samanta 2010b]
kcat/KM in Bos taurus: 0.0394 mM-1 s-1 for succinyl-Leu-Tyr-7-amido-4-methylcoumarin (endoplasmic reticulum membrane m-calpain, in 100 mM imidazole-HCl buffer (pH 7.5), 5 mM L-cysteine, 2.5 mM 2-mercaptoethanol, 5 mM CaCl2, and 4% (v/v) dimethyl sulfoxide, at 30°C) [Samanta 2010b]; 0.0395 mM-1 s-1 for succinyl-Leu-Tyr-7-amido-4-methylcoumarin (endoplasmic reticulum lumen m-calpain, in 100 mM imidazole-HCl buffer (pH 7.5), 5 mM L-cysteine, 2.5 mM 2-mercaptoethanol, 5 mM CaCl2, and 4% (v/v) dimethyl sulfoxide, at 30°C) [Samanta 2010b]; 0.0399 mM-1 s-1 for succinyl-Leu-Met-7-amido-4-methylcoumarin (endoplasmic reticulum membrane m-calpain, in 100 mM imidazole-HCl buffer (pH 7.5), 5 mM L-cysteine, 2.5 mM 2-mercaptoethanol, 5 mM CaCl2, and 4% (v/v) dimethyl sulfoxide, at 30°C) [Samanta 2010b]; 0.0404 mM-1 s-1 for succinyl-Leu-Met-7-amido-4-methylcoumarin (endoplasmic reticulum lumen m-calpain, in 100 mM imidazole-HCl buffer (pH 7.5), 5 mM L-cysteine, 2.5 mM 2-mercaptoethanol, 5 mM CaCl2, and 4% (v/v) dimethyl sulfoxide, at 30°C) [Samanta 2010b]; 0.131 mM-1 s-1 for t-butyloxycarbonyl-Val-Leu-Lys-7-amido-4-methylcoumarin (endoplasmic reticulum membrane m-calpain, in 100 mM imidazole-HCl buffer (pH 7.5), 5 mM L-cysteine, 2.5 mM 2-mercaptoethanol, 5 mM CaCl2, and 4% (v/v) dimethyl sulfoxide, at 30°C) [Samanta 2010b]; 0.133 mM-1 s-1 for t-butyloxycarbonyl-Val-Leu-Lys-7-amido-4-methylcoumarin (endoplasmic reticulum lumen m-calpain, in 100 mM imidazole-HCl buffer (pH 7.5), 5 mM L-cysteine, 2.5 mM 2-mercaptoethanol, 5 mM CaCl2, and 4% (v/v) dimethyl sulfoxide, at 30°C) [Samanta 2010b]; 0.135 mM-1 s-1 for succinyl-Leu-Leu-Val-Tyr-7-amido-4-methylcoumarin (endoplasmic reticulum lumen m-calpain, in 100 mM imidazole-HCl buffer (pH 7.5), 5 mM L-cysteine, 2.5 mM 2-mercaptoethanol, 5 mM CaCl2, and 4% (v/v) dimethyl sulfoxide, at 30°C) [Samanta 2010b]; 0.137 mM-1 s-1 for succinyl-Leu-Leu-Val-Tyr-7-amido-4-methylcoumarin (endoplasmic reticulum membrane m-calpain, in 100 mM imidazole-HCl buffer (pH 7.5), 5 mM L-cysteine, 2.5 mM 2-mercaptoethanol, 5 mM CaCl2, and 4% (v/v) dimethyl sulfoxide, at 30°C) [Samanta 2010b]
Specific activity in Bos taurus: endoplasmic reticulum membrane m-calpain shows 170 units/mg specific activity after 323fold purification, endoplasmic reticulum lumen m-calpain shows 324 units/mg specific activity after 463fold purification one unit is defined as the amount of the enzyme that causes a change of 1.0 in A750 for the trichloroacetic acid-soluble products after incubation of the enzyme in the assay mixture [Samanta 2010b]
Localisation in Bos taurus: cytoskeleton [Azarian 1993]; cytosol [Azarian 1993]; endoplasmic reticulum (the 80000 Da catalytic subunit and the 28000 Da regulatory subunit of m-calpain are localized at the cytolsolic side of the ER membrane) [Samanta 2007]; endoplasmic reticulum [Samanta 2010a, Samanta 2010b]; vesicle (in caveolae vesicles isolated from bovine pulmonary artery smooth muscle plasma membrane) [Shaikh 2010]
Source tissue in Bos taurus: brain [Azarian 1993]; photoreceptor (outer segment) [Azarian 1993]; retina (highest activity in plexiform layers and in the photoreceptor outer segments. In dark-adapted retinas the label is distributed throughout the outer segments. In light-adapted retinas, outer segment labelling is concentrated in the connecting cilium and the inner segments are labeled) [Azarian 1993]; muscle (longissimus dorsi lumbar, longissimus dorsi thoracic, psoas major, semimembraneous triceps brachii. Activity of m-calpain decreases more slowly in the triceps brachii muscle than in the other 4 muscvles during postmortem storage) [Camou 2007a]; pulmonary artery smooth muscle [Samanta 2007]; semitendinosus [Camou 2007b]; myocardium [Mellgren 2007]; meniscus (fibro-cartilagenous disks from meniscal tissue explants) [Lemke 2010]; pulmonary artery smooth muscle cell [Samanta 2010a, Samanta 2010b, Shaikh 2010]
Post-translational modification in Bos taurus: phosphoprotein (the endoplasmic reticulum lumen m-calpain containing only 80000 Da large subunit is phosphorylated) [Samanta 2010b]
Subunits in Bos taurus: heterodimer (1 * 8000 + 1 * 28000, gel filtration, the endoplasmic reticulum membrane m-calpain containing 80000 Da large and 28000 Da small subunit is non-phosphorylated) [Samanta 2010b]; heterodimer (1 * 80000 + 1 * 28000, SDS-PAGE) [Shaikh 2010]
Molecular weight in Bos taurus: 8000 Da (1 * 8000 + 1 * 28000, gel filtration, the endoplasmic reticulum membrane m-calpain containing 80000 Da large and 28000 Da small subunit is non-phosphorylated) [Samanta 2010b]; 28000 Da (1 * 8000 + 1 * 28000, gel filtration, the endoplasmic reticulum membrane m-calpain containing 80000 Da large and 28000 Da small subunit is non-phosphorylated) [Samanta 2010b]; 28000 Da (1 * 80000 + 1 * 28000, SDS-PAGE) [Shaikh 2010]; 80000 Da (1 * 80000 + 1 * 28000, SDS-PAGE) [Shaikh 2010]
pH optimum in Bos taurus: 6.9 (enzyme from retina and brain) [Azarian 1993]; 7.5 [Samanta 2010b]
pH range in Bos taurus: 6-8 (pH 6.0: about 40% of maximal activity, pH 8.0: about 50% of maximal activity, enzyme from retina and brain) [Azarian 1993]; the enzyme is not proteolytically active at pH 5.8 [Camou 2007a]
pI in Bos taurus: 4.5 (isoelectric focusing) [Samanta 2010b]
Stability in Bos taurus: bovine fetuin A stabilizes proteolytic activity of purified m-calpain incubated in the presence of mM calcium chloride and prevents calcium-dependent m-calpain aggregation [Mellgren 2007]
Purification in Bos taurus: ammonium sulfate precipitation, DEAE-cellulose column chromatography, phenyl-Sepharose column chromatography, Reactive Red column chromatography, and DEAE-TSK anion exchange column chromatography [Samanta 2010a]; ammonium sulfate precipitation, DEAE-cellulose column chromatography, phenyl-Sepharose column chromatography, DEAE-TSK column chromatography, and Reactive Red gel filtration [Samanta 2010b]
Names used in Bos taurus: m-calpain [Camou 2007a, Camou 2007b, Lemke 2010, Samanta 2010a, Samanta 2010b, Juszczuk-Kubiak 2009, Shaikh 2010]; calpain 2 [Samanta 2010a]

Protein in Sus scrofa: CAPN2 (P43367) [Sun 1993, Zhang J.L.; Patel J.M.; Block E.R. 1998, Montgomery 2017]; studied in [Fukui 1988, Yoshimura 1984, Kitahara 1984, Maddock 2005, Carlin 2006, Zakharov 2007, Kim 2012, Huang 2011, Ovat 2010]
Natural substrates and products in Sus scrofa: enzyme is involved in myofibrillar protein degradation [Sun 1993]; hypoxia upregulates calpain activity and mRNA expression in pulmonary artery endothelial cells [Zhang J.L.; Patel J.M.; Block E.R. 1998]; casein + H2O -> ? [Kim 2012]; selenoprotein K + H2O -> ? (cleavage occurs only in unactivated macrophages, m-calpain cleavage at Arg81-Gly82 generates the two selenoprotein K isoforms) [Huang 2011]; MARCKS protein + H2O -> ? (MARCKS protein i.e. myristoylated alanine-rich C kinase substrate is a substrate of calpain-2 in the presence of Ca2+. Calpain-2 proteolysis of MARCKS promotes its interaction with lipids and ENaC at the plasma membrane to allow for the phosphatidylinositol 4,5-bisphosphate (PIP2)-dependent regulation of epithelial sodium channel (ENaC) activity in the kidney) [Montgomery 2017]
Substrates and products in Sus scrofa: casein + H2O -> ? [Fukui 1988, Yoshimura 1984, Zakharov 2007]; microtubule-associated protein 1 -> ? [Yoshimura 1984]; microtubule-associated protein 2 -> ? [Yoshimura 1984]; succinyl-Leu-Leu-Val-Tyr-7-amido-4-methylcoumarin + H2O -> ? [Maddock 2005, Carlin 2006]; GAP-43 + H2O -> GAP-43-3 + ? (a GAP-43 fragment, lacking about 40 N-terminal residues (named GAP-43-3), is produced by m-calpain. The fragment prevents complete cleavage of intact GAP-43 by m-calpain as a negative feedback) [Zakharov 2007]; succinyl-Leu-Tyr-7-amido-4-methylcoumarin + H2O -> succinyl-Leu-Tyr + 7-amino-4-methylcoumarin [Ovat 2010]; MARCKS protein + H2O -> ? (MARCKS protein i.e. myristoylated alanine-rich C kinase substrate is a substrate of calpain-2 in the presence of Ca2+) [Montgomery 2017]
Metals and ions in Sus scrofa: Ca2+ (half-maximal activation at 0.2 mM, maximal activation at 1 mM) [Fukui 1988]; Ca2+ [Yoshimura 1984]; Ca2+ (half-maximal activation at 0.15 mM, maximal activation at 1 mM) [Kitahara 1984]; Ca2+ (required) [Zakharov 2007, Montgomery 2017]; Ca2+ (required for activity) [Kim 2012]
Activators (+) in Sus scrofa: calcium lactate [Kim 2012]
Inhibitors (-) in Sus scrofa: calpastatin (inhibition of m-calpain is greater at pH 7.5 than at pH 6.5 at both 165 mM and 295 mM NaCl. Percentage inhibition is greater at 295 mM than at 165 mM NaCl) [Maddock 2005]; NaCl (m-calpain is more active at 165 mM NaCl than at 295 mM NaCl) [Maddock 2005]; calpastatin (oxidation lowers calpastatin inhibition of m-calpain at al pH and ionic strength combinations) [Carlin 2006]; GAP-43-3 (a GAP-43 fragment, lacking about 40 N-terminal residues (named GAP-43-3), is produced by m-calpain-mediated cleavage of GAP-43. The fragment prevents complete cleavage of intact GAP-43 by m-calpain as a negative feedback. GAP-43-3 also blocks m-calpain activity against casein) [Zakharov 2007]; calpastatin [Huang 2011]; Cbz-Leu-DL-Abu-CONH-(CH2)3-(4-methylpiperazin-1-yl) [Ovat 2010]; Cbz-Leu-DL-Abu-CONH-(CH2)3-2-methoxyadenin-9-yl [Ovat 2010]; Cbz-Leu-DL-Abu-CONH-(CH2)3-adenin-9-yl [Ovat 2010]; Cbz-Leu-DL-Abu-CONH-(CH2)3-cytosin-3-yl [Ovat 2010]; Cbz-Leu-DL-Abu-CONH-(CH2)3-morpholine [Ovat 2010]; CBZ-Leu-DL-Phe-CONH-(CH2)2-N-(CH3)2 [Ovat 2010]; CBZ-Leu-DL-Phe-CONH-(CH2)3-(4-methylpiperazin-1-yl) [Ovat 2010]; CBZ-Leu-DL-Phe-CONH-(CH2)3-2-methoxyadenin-9-yl [Ovat 2010]; CBZ-Leu-DL-Phe-CONH-(CH2)3-adenin-9-yl (best inhibitor) [Ovat 2010]; CBZ-Leu-DL-Phe-CONH-(CH2)3-cytosin-3-yl [Ovat 2010]; CBZ-Leu-DL-Phe-CONH-(CH2)3-N-(CH3)2 [Ovat 2010]
Ki in Sus scrofa: 0.000041 mM for Cbz-Leu-DL-Abu-CONH-(CH2)3-morpholine (in 50 mM Tris-HCl, 50 mM NaCl, 1 mM EDTA, 1 mM EGTA, 0.1% CHAPS, pH 7.5, 10 mM dithiothreitol, 5 mM CaCl2, and less than 5% (v/v) DMSO, temperature not specified in the publication) [Ovat 2010]; 0.000068 mM for CBZ-Leu-DL-Phe-CONH-(CH2)3-adenin-9-yl (in 50 mM Tris-HCl, 50 mM NaCl, 1 mM EDTA, 1 mM EGTA, 0.1% CHAPS, pH 7.5, 10 mM dithiothreitol, 5 mM CaCl2, and less than 5% (v/v) DMSO, temperature not specified in the publication) [Ovat 2010]; 0.00007 mM for Cbz-Leu-DL-Abu-CONH-(CH2)3-adenin-9-yl (in 50 mM Tris-HCl, 50 mM NaCl, 1 mM EDTA, 1 mM EGTA, 0.1% CHAPS, pH 7.5, 10 mM dithiothreitol, 5 mM CaCl2, and less than 5% (v/v) DMSO, temperature not specified in the publication) [Ovat 2010]; 0.000077 mM for Cbz-Leu-DL-Abu-CONH-(CH2)3-2-methoxyadenin-9-yl (in 50 mM Tris-HCl, 50 mM NaCl, 1 mM EDTA, 1 mM EGTA, 0.1% CHAPS, pH 7.5, 10 mM dithiothreitol, 5 mM CaCl2, and less than 5% (v/v) DMSO, temperature not specified in the publication) [Ovat 2010]; 0.000209 mM for CBZ-Leu-DL-Phe-CONH-(CH2)3-2-methoxyadenin-9-yl (in 50 mM Tris-HCl, 50 mM NaCl, 1 mM EDTA, 1 mM EGTA, 0.1% CHAPS, pH 7.5, 10 mM dithiothreitol, 5 mM CaCl2, and less than 5% (v/v) DMSO, temperature not specified in the publication) [Ovat 2010]; 0.000286 mM for Cbz-Leu-DL-Abu-CONH-(CH2)3-(4-methylpiperazin-1-yl) (in 50 mM Tris-HCl, 50 mM NaCl, 1 mM EDTA, 1 mM EGTA, 0.1% CHAPS, pH 7.5, 10 mM dithiothreitol, 5 mM CaCl2, and less than 5% (v/v) DMSO, temperature not specified in the publication) [Ovat 2010]; 0.000438 mM for CBZ-Leu-DL-Phe-CONH-(CH2)3-cytosin-3-yl (in 50 mM Tris-HCl, 50 mM NaCl, 1 mM EDTA, 1 mM EGTA, 0.1% CHAPS, pH 7.5, 10 mM dithiothreitol, 5 mM CaCl2, and less than 5% (v/v) DMSO, temperature not specified in the publication) [Ovat 2010]; 0.000844 mM for CBZ-Leu-DL-Phe-CONH-(CH2)3-N-(CH3)2 (in 50 mM Tris-HCl, 50 mM NaCl, 1 mM EDTA, 1 mM EGTA, 0.1% CHAPS, pH 7.5, 10 mM dithiothreitol, 5 mM CaCl2, and less than 5% (v/v) DMSO, temperature not specified in the publication) [Ovat 2010]; 0.00114 mM for Cbz-Leu-DL-Abu-CONH-(CH2)3-cytosin-3-yl (in 50 mM Tris-HCl, 50 mM NaCl, 1 mM EDTA, 1 mM EGTA, 0.1% CHAPS, pH 7.5, 10 mM dithiothreitol, 5 mM CaCl2, and less than 5% (v/v) DMSO, temperature not specified in the publication) [Ovat 2010]; 0.00352 mM for CBZ-Leu-DL-Phe-CONH-(CH2)2-N-(CH3)2 (in 50 mM Tris-HCl, 50 mM NaCl, 1 mM EDTA, 1 mM EGTA, 0.1% CHAPS, pH 7.5, 10 mM dithiothreitol, 5 mM CaCl2, and less than 5% (v/v) DMSO, temperature not specified in the publication) [Ovat 2010]
Ki in Sus scrofa: 0.00636 mM for CBZ-Leu-DL-Phe-CONH-(CH2)3-(4-methylpiperazin-1-yl) (in 50 mM Tris-HCl, 50 mM NaCl, 1 mM EDTA, 1 mM EGTA, 0.1% CHAPS, pH 7.5, 10 mM dithiothreitol, 5 mM CaCl2, and less than 5% (v/v) DMSO, temperature not specified in the publication) [Ovat 2010]
Function in Sus scrofa: metabolism (MARCKS protein i.e. myristoylated alanine-rich C kinase substrate is a substrate of calpain-2 in the presence of Ca2+. Calpain-2 proteolysis of MARCKS promotes its interaction with lipids and ENaC at the plasma membrane to allow for the phosphatidylinositol 4,5-bisphosphate (PIP2)-dependent regulation of epithelial sodium channel (ENaC) activity in the kidney) [Montgomery 2017]
Source tissue in Sus scrofa: skeletal muscle [Sun 1993, Maddock 2005, Carlin 2006, Kim 2012]; polymorphonuclear leukocyte [Fukui 1988]; retina [Yoshimura 1984]; kidney [Kitahara 1984, Zakharov 2007, Ovat 2010, Montgomery 2017]; pulmonary artery endothelial cell [Zhang J.L.; Patel J.M.; Block E.R. 1998]; longissimus lumborum [Kim 2012]; macrophage [Huang 2011]
Subunits in Sus scrofa: dimer (1 * 80000 + 1 * 29000, SDS-PAGE) [Fukui 1988, Kitahara 1984]
Molecular weight in Sus scrofa: 29000 Da (1 * 80000 + 1 * 29000, SDS-PAGE) [Fukui 1988, Kitahara 1984]; 80000 Da (1 * 80000 + 1 * 29000, SDS-PAGE) [Fukui 1988, Kitahara 1984]
pH optimum in Sus scrofa: 7.7 [Fukui 1988]; 7.5 (m-calpain) [Carlin 2006]
pH range in Sus scrofa: 6.5-8.5 (pH 6.5: about 50% of maximal activity, pH 8.5: about 40% of maximal activity) [Fukui 1988]; 6.5-7.5 (activity of m-calpain is greater at pH 7.5 than at pH 6.5) [Maddock 2005]
Thermal stability in Sus scrofa: 54 °C (pH 7.5, 10 min, 50% loss of activity) [Fukui 1988]
Oxidation stability in Sus scrofa: the pre-incubation of m-calpain with H2O2 results in a significant decrease of m-calpain activity under non-reducing condition. The addition of calcium lactate (5 mM) to the pre-incubation mixture of m-calpain with H2O2 (0.05 mM) results in a more extensive loss of m-calpain activity compared to the equal amount of CaCl2 addition to the pre-incubation mixture [Kim 2012]
Cloning in Sus scrofa: a 629 bp fragment is cloned into the EcoRV site of pBluescript II KS+ vector [Sun 1993]
Purification in Sus scrofa: large-scale [Kitahara 1984]; m-calpain [Carlin 2006]
Names used in Sus scrofa: m-calpain [Maddock 2005, Carlin 2006, Kim 2012, Huang 2011]; Cal II [Ovat 2010]; calpain II [Ovat 2010]

References:
[Sun 1993] Sun, W.; Ji, S.Q.; Ebert, P.J.; Bidwell, C.A.; Hancock, D.L. Cloning the partial cDNAs of mu-calpain and m-calpain from porcine skeletal muscle (1993), Biochimie, 75, 931-936.
[Fukui 1988] Fukui, I.; Toyohara, H.; Ito, K.; Hamakubo, T.; Murachi, T. Molecular and catalytic characterization of intact heterodimeric and derived monomeric calpains isolated under different conditions from pig polymorphonuclear leukocytes (1988), Biochemistry, 27, 3260-3267.
[Yoshimura 1984] Yoshimura, N.; Tsukahara, I.; Murachi, T. Calpain and calpastatin in porcine retina (1984), Biochem. J., 223, 47-51.
[Kitahara 1984] Kitahara, A.; Sasaki, T.; Kikuchi, T.; Yumoto, N.; Yoshimura, N.; Hatanaka, M.; Murachi, T. Large-scale purification of porcine calpain I and calpain II and comparison of proteolytic fragments of their subunits (1984), J. Biochem., 95, 1759-1766.
[Zhang J.L.; Patel J.M.; Block E.R. 1998] Zhang J.L.; Patel J.M.; Block E.R. Hypoxia-specific upregulation of calpain activity and gene expression in pulmonary artery endothelial cells (1998), Am. J. Physiol., 275, L461-L468.
[Azarian 1993] Azarian, S.M.; Schlamp, C.L.; Williams, D.S. Characterization of calpain II in the retina and photoreceptor outer segments (1993), J. Cell Sci., 105, 787-798.
[Glading 2000] Glading, A.; Chang, P.; Lauffenburger, D.A.; Wells, A. Epidermal growth factor receptor activation of calpain is required for fibroblast motility and occurs via an ERK/MAP kinase signaling pathway (2000), J. Biol. Chem., 275, 2390-2398.
[Hata 2006] Hata, S.; Koyama, S.; Kawahara, H.; Doi, N.; Maeda, T.; Toyama-Sorimachi, N.; Abe, K.; Suzuki, K.; Sorimachi, H. Stomach-specific calpain, nCL-2, localizes in mucus cells and proteolyzes the beta-subunit of coatomer complex, beta-COP (2006), J. Biol. Chem., 281, 11214-11224.
[Azuma 2003] Azuma, M.; Tamada, Y.; Kanaami, S.; Nakajima, E.; Nakamura, Y.; Fukiage, C.; Forsberg, N.E.; Duncan, M.K.; Shearer, T.R. Differential influence of proteolysis by calpain 2 and Lp82 on in vitro precipitation of mouse lens crystallins (2003), Biochem. Biophys. Res. Commun., 307, 558-563.
[Franco 2004] Franco, S.; Perrin, B.; Huttenlocher, A. Isoform specific function of calpain 2 in regulating membrane protrusion (2004), Exp. Cell Res., 299, 179-187.
[Reed 2003] Reed, N.A.; Castellini, M.A.; Ma, H.; Shearer, T.R.; Duncan, M.K. Protein expression patterns for ubiquitous and tissue specific calpains in the developing mouse lens (2003), Exp. Eye Res., 76, 433-443.
[Maddock 2005] Maddock, K.R.; Huff-Lonergan, E.; Rowe, L.J.; Lonergan, S.M. Effect of pH and ionic strength on mu- and m-calpain inhibition by calpastatin (2005), J. Anim. Sci., 83, 1370-1376.
[Carlin 2006] Carlin, K.R.; Huff-Lonergan, E.; Rowe, L.J.; Lonergan, S.M. Effect of oxidation, pH, and ionic strength on calpastatin inhibition of mu- and m-calpain (2006), J. Anim. Sci., 84, 925-937.
[Shao 2006] Shao, H.; Chou, J.; Baty, C.J.; Burke, N.A.; Watkins, S.C.; Stolz, D.B.; Wells, A. Spatial localization of m-calpain to the plasma membrane by phosphoinositide biphosphate binding during epidermal growth factor receptor-mediated activation (2006), Mol. Cell. Biol., 26, 5481-5496.
[Camou 2007a] Camou, J.P.; Marchello, J.A.; Thompson, V.F.; Mares, S.W.; Goll, D.E. Effect of postmortem storage on activity of mu- and m-calpain in five bovine muscles (2007), J. Anim. Sci., 85, 2670-2681.
[Samanta 2007] Samanta, K.; Kar, P.; Ghosh, B.; Chakraborti, T.; Chakraborti, S. Localization of m-calpain and calpastatin and studies of their association in pulmonary smooth muscle endoplasmic reticulum (2007), Biochim. Biophys. Acta, 1770, 1297-1307.
[Dutt 2006] Dutt, P.; Croall, D.E.; Arthur, J.S.; De Veyra, T.; Williams, K.; Elce, J.S.; Greer, P.A. m-Calpain is required for preimplantation embryonic development in mice (2006), BMC Dev. Biol., 6, 3.
[Raynaud 2008] Raynaud, F.; Marcilhac, A.; Chebli, K.; Benyamin, Y.; Rossel, M. Calpain 2 expression pattern and sub-cellular localization during mouse embryogenesis (2008), Int. J. Dev. Biol., 52, 383-388.
[Camou 2007b] Camou, J.P.; Mares, S.W.; Marchello, J.A.; Vazquez, R.; Taylor, M.; Thompson, V.F.; Goll, D.E. Isolation and characterization of mu-calpain, m-calpain, and calpastatin from postmortem muscle. I. Initial steps (2007), J. Anim. Sci., 85, 3400-3414.
[Mellgren 2007] Mellgren, R.L.; Huang, X. Fetuin A stabilizes m-calpain and facilitates plasma membrane repair (2007), J. Biol. Chem., 282, 35868-35877.
[Zakharov 2007] Zakharov, V.V.; Mosevitsky, M.I. M-calpain-mediated cleavage of GAP-43 near Ser41 is negatively regulated by protein kinase C, calmodulin and calpain-inhibiting fragment GAP-43-3 (2007), J. Neurochem., 101, 1539-1551.
[Honda 2008] Honda, M.; Masui, F.; Kanzawa, N.; Tsuchiya, T.; Toyo-oka, T. Specific knockdown of m-calpain blocks myogenesis with cDNA deduced from the corresponding RNAi (2008), Am. J. Physiol. Cell Physiol., 294, C957-C965.
[Grossi 2008] Grossi, A.; Karlsson, A.H.; Lawson, M.A. Mechanical stimulation of C2C12 cells increases m-calpain expression, focal adhesion plaque protein degradation (2008), Cell Biol. Int., 32, 615-622.
[Nakada 2010] Nakada, S.; Tsuneyama, K.; Kato, I.; Tabuchi, Y.; Takasaki, I.; Furusawa, Y.; Kawaguchi, H.; Fujimoto, M.; Goto, H.; Hikiami, H.; Kondo, T.; Takano, Y.; Shimada, Y. Identification of candidate genes involved in endogenous protection mechanisms against acute pancreatitis in mice (2010), Biochem. Biophys. Res. Commun., 391, 1342-1347.
[Miyazaki 2010] Miyazaki, T.; Honda, K.; Ohata, H. m-Calpain antagonizes RhoA overactivation and endothelial barrier dysfunction under disturbed shear conditions (2010), Cardiovasc. Res., 85, 530-541.
[Lemke 2010] Lemke, A.K.; Sandy, J.D.; Voigt, H.; Dreier, R.; Lee, J.H.; Grodzinsky, A.J.; Mentlein, R.; Fay, J.; Schuenke, M.; Kurz, B. Interleukin-1alpha treatment of meniscal explants stimulates the production and release of aggrecanase-generated, GAG-substituted aggrecan products and also the release of pre-formed, aggrecanase-generated G1 and m-calpain-generated G1-G2 (2010), Cell Tissue Res., 340, 179-188.
[Magnaghi-Jaulin 2010] Magnaghi-Jaulin, L.; Marcilhac, A.; Rossel, M.; Jaulin, C.; Benyamin, Y.; Raynaud, F. Calpain 2 is required for sister chromatid cohesion (2010), Chromosoma, 119, 267-274.
[Arroba 2009] Arroba, A.I.; Wallace, D.; Mackey, A.; de la Rosa, E.J.; Cotter, T.G. IGF-I maintains calpastatin expression and attenuates apoptosis in several models of photoreceptor cell death (2009), Eur. J. Neurosci., 30, 975-986.
[Samanta 2010a] Samanta, K.; Kar, P.; Chakraborti, T.; Chakraborti, S. Calcium-dependent cleavage of the Na+/Ca2+ exchanger by m-calpain in isolated endoplasmic reticulum (2010), J. Biochem., 147, 225-235.
[Samanta 2010b] Samanta, K.; Kar, P.; Chakraborti, T.; Shaikh, S.; Chakraborti, S. Characteristic properties of endoplasmic reticulum membrane m-calpain, calpastatin and lumen m-calpain: a comparative study between membrane and lumen m-calpains (2010), J. Biochem., 147, 765-779.
[Lin 2009] Lin, I.J.; Zhou, Z.; Crusselle-Davis, V.J.; Moghimi, B.; Gandhi, K.; Anantharaman, A.; Pantic, D.; Huang, S.; Jayandharan, G.; Zhong, L.; Srivastava, A.; Bungert, J. Calpeptin increases the activity of upstream stimulatory factor and induces high level globin gene expression in erythroid cells (2009), J. Biol. Chem., 284, 20130-20135.
[Juszczuk-Kubiak 2009] Juszczuk-Kubiak, E.; Flisikowski, K.; Wicinska, K.; Poloszynowicz, J.; Rosochacki, S. Identification of the new polymorphisms in the promoter region of the CAST gene in cattle (2009), Meat Sci., 82, 278-283.
[Shaikh 2010] Shaikh, S.; Samanta, K.; Kar, P.; Roy, S.; Chakraborti, T.; Chakraborti, S. m-Calpain-mediated cleavage of Na+/Ca2+ exchanger-1 in caveolae vesicles isolated from pulmonary artery smooth muscle (2010), Mol. Cell. Biochem., 341, 167-180.
[Kim 2012] Kim, Y.; Huff-Lonergan, E.; Lonergan, S. Effect of calcium lactate on m-calpain activity and protein degradation under oxidising conditions (2012), Food Chem., 131, 73-78.
[Silver 2010] Silver, K.; Leloup, L.; Freeman, L.C.; Wells, A.; Lillich, J.D. Non-steroidal anti-inflammatory drugs inhibit calpain activity and membrane localization of calpain 2 protease (2010), Int. J. Biochem. Cell Biol., 42, 2030-2036.
[Huang 2011] Huang, Z.; Hoffmann, F.W.; Norton, R.L.; Hashimoto, A.C.; Hoffmann, P.R. Selenoprotein K is a novel target of m-calpain, and cleavage is regulated by Toll-like receptor-induced calpastatin in macrophages (2011), J. Biol. Chem., 286, 34830-34838.
[Ovat 2010] Ovat, A.; Li, Z.; Hampton, C.; Asress, S.; Fernandez, F.; Glass, J.; Powers, J. Peptidyl alpha-ketoamides with nucleobases, methylpiperazine, and dimethylaminoalkyl substituents as calpain inhibitors (2010), J. Med. Chem., 53, 6326-6336.
[Ho 2012] Ho, W.C.; Pikor, L.; Gao, Y.; Elliott, B.E.; Greer, P.A. Calpain 2 regulates Akt-FoxO-p27(Kip1) protein signaling pathway in mammary carcinoma (2012), J. Biol. Chem., 287, 15458-15465.
[Santos 2012] Santos, D.M.; Xavier, J.M.; Morgado, A.L.; Sola, S.; Rodrigues, C.M. Distinct regulatory functions of calpain 1 and 2 during neural stem cell self-renewal and differentiation (2012), PLoS ONE, 7, e33468.
[Montgomery 2017] Montgomery, D.S.; Yu, L.; Ghazi, Z.M.; Thai, T.L.; Al-Khalili, O.; Ma, H.P.; Eaton, D.C.; Alli, A.A. ENaC activity is regulated by calpain-2 proteolysis of MARCKS proteins (2017), Am. J. Physiol. Cell Physiol., 313, C42-C53 .
[Kumchantuek 2016] Kumchantuek, T.; Nakata, H.; Sakulsak, N.; Yamamoto, M.; Iseki, S. Expression and localization of calpain 3 in the submandibular gland of mice (2016), Arch. Oral Biol., 70, 9-15 .
[Wang 2016] Wang, Y.; Lopez, D.; Davey, P.G.; Cameron, D.J.; Nguyen, K.; Tran, J.; Marquez, E.; Liu, Y.; Bi, X.; Baudry, M. Calpain-1 and calpain-2 play opposite roles in retinal ganglion cell degeneration induced by retinal ischemia/reperfusion injury (2016), Neurobiol. Dis., 93, 121-128 .
[Ahmad 2018] Ahmad, F.; Das, D.; Kommaddi, R.P.; Diwakar, L.; Gowaikar, R.; Rupanagudi, K.V.; Bennett, D.A.; Ravindranath, V. Isoform-specific hyperactivation of calpain-2 occurs presymptomatically at the synapse in Alzheimers disease mice and correlates with memory deficits in human subjects (2018), Sci. Rep., 8, 13119 .